# Mapk1 (mitogen activated protein kinase 1)

Organism: Rattus norvegicus
Source: PhosphoSitePlus regulatory sites

Modified sites with a known effect (5):
- S27 phosphorylation: GPRYTNLsYIGEGAY | domain Pkinase | function: molecular association, regulation; enzymatic activity, induced | protein binding: MEK2 (induced); MEK1 (induced) | PMID 19447520
- T179 phosphorylation: ADPDHDHtGFLTEYV | domain Pkinase | function: enzymatic activity, induced | process: translation, altered | note: phenylphrine induces protein synthesis | PMID 15757502
- T183 phosphorylation: HDHTGFLtEYVATRW | domain Pkinase | function: activity, induced; molecular association, regulation; intracellular localization; enzymatic activity, induced | process: translation, altered; cytoskeletal reorganization; cell adhesion, altered; signaling pathway regulation; cell growth, altered | protein binding: MEK1 (induced) | note: quercetin and myricetin-induced cardioprtection signaling; regulate cell proliferation in dentate gyrus following ischemia;  phenylphrine induces protein synthesis; activation of MEK1 and ERK1/2; Arginine methyltransferase 5 induced signaling for cell proliferation and differentiation;  focal adhesion inhibition/dissociation; integrin Rac1-NADPH oxidase signaling | PMID 10473611; 10567369; 11731096; 12163549; 12595539; 12876277; 14627993; 15757502; 16368189; 19427337; 19943942; 20096547; 21357465; 21660950; 21738764; 21917714; 8444886
- Y185 phosphorylation: HTGFLTEyVATRWYR | domain Pkinase | function: activity, induced; molecular association, regulation; intracellular localization; enzymatic activity, induced | process: cytoskeletal reorganization; signaling pathway regulation; cell growth, altered | protein binding: MEK1 (induced) | note: quercetin and myricetin-induced cardioprtection signaling; regulate cell proliferation in dentate gyrus following ischemia; Arginine methyltransferase 5 induced signaling for cell proliferation and differentiation;  focal adhesion inhibition/dissociation; integrin Rac1-NADPH oxidase signaling | PMID 10473611; 10567369; 11731096; 12163549; 14627993; 16368189; 19427337; 19943942; 20096547; 21357465; 21660950; 21738764; 21917714
- T188 phosphorylation: FLTEYVAtRWYRAPE | domain Pkinase | function: enzymatic activity, induced | PMID 26658610

Protein type: EC 2.7.11.24; KINASE; Kinase, protein; Protein kinase, CMGC; Protein kinase, Ser/Thr (non-receptor)
UniProt: P63086
